Complex: TOM complex (Tom7, Tom22, Hsp60), mitochondrial
Species: Rattus norvegicus
Database: CORUM
Description: Tom7 is a component of the translocase of the outermitochondrial membrane (TOM) and assembles into ageneral import pore complex that translocates preproteinsinto mitochondria.
Synonyms: TOM complex (Tomm7, Tomm22, Hspd1)
Functions: mitochondrial outer membrane; mitochondrion; protein import into mitochondrial outer membrane; mitochondrial outer membrane translocase complex; mitochondrial outer membrane translocase complex assembly
Cell line: rat kidney mitochondria
Purification: blue native page
Reference: PMID 12198123

Subunits (3):
- Tomm22 (translocase of outer mitochondrial membrane 22): Mitochondrial import receptor subunit TOM22 homolog
- Tomm7 (translocase of outer mitochondrial membrane 7): Protein Tomm7
- Hspd1 (heat shock protein family D (Hsp60) member 1): 60 kDa heat shock protein, mitochondrial
